Relations of Homo sapiens MIR550A1 in Comparative Toxicogenomics Database, through Pathway Commons

MIR550A1 is affected by Lactic Acid [PMID 30851411]; decabromodiphenyl ether [PMID 34166751].